Target: GABRR2
Organism: Homo sapiens
Identifier: P28476
Protein name: Gamma-aminobutyric acid receptor subunit rho-2

Regulation collected from pathway and interaction resources:
CSNK2A1 (Casein kinase II subunit alpha) acts on GABRR2 [HPRD, PhosphoPoint; PMID 12175859]
PRKCA (Protein kinase C alpha type) acts on GABRR2 [HPRD, PhosphoPoint; PMID 9839716]
AR (Androgen receptor) regulates transcription of GABRR2 [HTRIdb; PMID 20610535]
FOXP3 (Forkhead box protein P3) regulates transcription of GABRR2 [HTRIdb; PMID 20554955]

Intercellular roles and location: cell surface, intracellular, ion channel, plasma membrane, receptor, transmembrane, transporter